Enzyme: Transferred to 1.7.1.7
EC 1.6.6.8
Class: Oxidoreductases > Acting on NADH or NADPH > With a nitrogenous group as acceptor

Comment
Transferred entry: GMP reductase. Now EC 1.7.1.7, GMP reductase

History
EC 1.6.6.8 created 1965, deleted 2002
